# Biotin-thiamine-responsive basal ganglia disease
KEGG disease H01231
Category: Inherited metabolic disorder

Biotin-thiamine-responsive basal ganglia disease (BTBGD) is a rare autosomal recessive disorder. The disease has its onset in childhood, and is characterized by episodic encephalopathy presenting as confusion, seizures, external ophthalmoplegia, dysphagia, and sometimes coma and death. Symptoms disappear within a few days with the administration of high doses of biotin (5-10 mg/kg/d) and sometimes thiamine. It has been reported that BTBGD is due to mutations in the transporter gene SLC19A3.

## Genes
  SLC19A3 (solute carrier family 19 member 3)

## Pathways
  Vitamin digestion and absorption (hsa04977)

## Classification
  Human diseases in ICD-11 classification > 05 Endocrine, nutritional or metabolic diseases > Metabolic disorders > Disorders of metabolite absorption or transport > 5C63  Disorders of vitamin or non-protein cofactor absorption or transport

## Cross-references
  ICD-11: 5C63.Y
  MeSH: C537658
  OMIM: 607483

## References
  Zeng WQ et al. Biotin-responsive basal ganglia disease maps to 2q36.3 and is due to mutations in SLC19A3. Am J Hum Genet 77:16-26 (2005) doi:10.1086/431216
  Tabarki B et al. Biotin-Thiamine-Responsive Basal Ganglia Disease. GeneReviews(1993)
